EC 1.1.1.22: UDP-glucose 6-dehydrogenase (BRENDA) (part 5 of 6)
Reaction: UDP-alpha-D-glucose + 2 NAD+ + H2O = UDP-alpha-D-glucuronate + 2 NADH + 2 H+

Subunits:
- ? * 40000, SDS-PAGE; Phaseolus vulgaris [Robertson 1996]
- examination of the dimer-dimer subunit interface reveals an extensive network of charge interactions and hydrogen bonding that coordinately stabilize the hexamer in the presence and absence of its cofactor or substrate, involving residue T325. The wild-type UGDH enzyme purifies in a hexamer-dimer equilibrium and transiently undergoes dynamic motion that exposes the dimer-dimer interface during catalysis. Only dynamic UGDH hexamers support robust cellular function, mutant dimeric species of UGDH have reduced activity in vitro and in supporting hyaluronan production by cultured cells. Molecular interactions at the subunit interface, overview. In the apo form Thr325 directly forms a hydrogen bond with Asp105 of the opposite subunit; Homo sapiens [Hyde 2013]
- identification of amino acids I7 through T19 as NAD+ binding-site by photoaffinity labeling with nicotinamide 2-azidoadenosine dinucleotide; Homo sapiens [Huh 2004]
- sequence and structure comparison of UDP-glucose dehydrogenase AglM from Haloferax volcanii and VNG1048G from Halobacterium salinarum, homology modelling, overview; Haloferax volcanii [Kandiba 2016]
- significant amount of dimeric and monomeric species can be detected; Homo sapiens [Sommer 2004]
- structural modelling of the enzyme in complex with NAD and uridine 5'-monophosphate, using structure of Ugd from Klebsiella pneumoniae in complex with UDPGA, PDB ID 3PJG, as template; Escherichia coli [Mainprize 2013]
- the Rossmann structural motifs found in NAD+-dependent dehydrogenases can have a dual function working as a nucleotide cofactor binding domain and as a ribonuclease; Sphingomonas elodea [Barbas 2013]
- the specific activity of the VNG1048G dodecamer at 2 M NaCl is only one sixth of that of UDP-glucose dehydrogenase AglM, while the dimer is inactive. The oligomeric status of VNG1048G is affected by lowered salinity. Sequence and structure comparison of UDP-glucose dehydrogenase AglM from Haloferax volcanii and VNG1048G from Halobacterium salinarum, homology modelling, overview; Halobacterium salinarum [Kandiba 2016]
- x * 42000, SDS-PAGE, x * 43400, calculated; Streptococcus pyogenes [Cole 2012]
- x * 43000, SDS-PAGE; Nicotiana tabacum [Bindschedler 2005]
- x * 48200, about, sequence calculation; Sphingomonas sanxanigenens [Wu 2015]
- x * 48500, SDS-PAGE and calculated for His-tagged protein; Sphingomonas elodea [Granja 2007]
- x * 48500, recombinant His6-tagged enzyme, SDS-PaGE, x * 47200, native enzyme, SDS-PAGE; Sphingomonas elodea [Barbas 2013]
- x * 52000, SDS-PAGE; Saccharum spp. [Turner 2002]
- x * 52600, recombinant His6-tagged BceC, SDS-PAGE; Burkholderia cepacia [Rocha 2010]
- x * 53100, deduced from gene sequence; Populus tremula x Populus tremuloides [Johansson 2002]
- x * 56300, calculated, x * 60000, SDS-PAGE; Phoma herbarum [Zhou 2011]
- x * 62869, calculated from sequence; Phyllostachys edulis [Yang 2020]
- dimer (2 * 44000, SDS-PAGE); Escherichia coli [Sieberth 1995]
- dimer (2 * 47000, SDS-PAGE); Escherichia coli [Schiller 1976]
- dimer (2 * 47000, about, SDS-PAGE); Halobacterium salinarum [Kandiba 2016]
- dimer (2 * 57000, mutant A222Q/S233G and part of wild-type, SDS-PAGE); Homo sapiens [Huh 2007]
- dimer (54500, calculated); Pseudomonas aeruginosa [Hung 2007]
- dimer (57400, calculated); Pseudomonas aeruginosa [Hung 2007]
- dimer (and trimer and hexamer, 2 * 60000, SDS-PAGE); Homo sapiens [Grady 2016]
- dimer or hexamer (x * 57000, recombinant enzyme, SDS-PAGE); Homo sapiens [Hyde 2013]
- dodecamer (12 * 47000, about, SDS-PAGE); Haloferax volcanii, Halobacterium salinarum [Kandiba 2016]
- hexamer (6 * 50000, SDS-PAGE); Capra hircus [Banerjee 2011]
- hexamer (6 * 52000, at pH 5.5-7.8, equilibrium measurement under native and denaturing conditions); Bos taurus [Jaenicke 1986]
- hexamer (6 * 52000, gel filtration); Bos taurus [Hempel 1994]
- hexamer (6 * 57000, SDS-PAGE); Homo sapiens [Huh 2004]
- hexamer (6 x 57000, SDS-PAGE); Homo sapiens [Sommer 2004]
- hexamer (6* 57000, wild-type, plus some dimer and monomer, SDS-PAGE); Homo sapiens [Huh 2007]
- hexamer (and dimer and trimer, 6 * 60000, SDS-PAGE); Homo sapiens [Grady 2016]
- homodimer (recombinant form of Ugd(BCAL2946)); Burkholderia cenocepacia J2315 [Loutet 2009]
- homodimer (recombinant form of Ugd(BCAM0855)); Burkholderia cenocepacia J2315 [Loutet 2009]
- monomer (1 * 45500, SDS-PAGE); Streptococcus pyogenes [Campbell 1997]
- monomer (1 * 50000, SDS-PAGE); Pyrobaculum islandicum [Satomura 2011]
- monomer (1 * 55000, SDS-PAGE); Glycine max [Hinterberg 2002]
- monomer (1 * 57000, SDS-PAGE, minor part of wild-type, major part is hexamer); Homo sapiens [Huh 2007]
- tetramer; Homo sapiens [Huh 2006]
- tetramer (4 * 70000, gel filtration after treatment with SDS); Rattus norvegicus [Sivaswami 1972]
- trimer (and dimer and hexamer, 3 * 60000, SDS-PAGE); Homo sapiens [Grady 2016]

Molecular weight:
- 104000 Da (gel filtration); Pseudomonas aeruginosa [Hung 2007]
- 110000 Da (gel filtration, minor part of wild-type, mutant A222Q/S233G); Homo sapiens [Huh 2007]
- 117000 Da (gel filtration); Pseudomonas aeruginosa [Hung 2007]
- 120000 Da (gel filtration, mutant containing 4-benzoyl-L-phenylalanine at position 96); Homo sapiens [Grady 2016]
- 300000 Da (gel filtration); Rattus norvegicus, Capra hircus [Sivaswami 1972, Banerjee 2011]
- 305000 Da (equilibrium measurement under native conditions); Bos taurus [Jaenicke 1986]
- 340000 Da (gel filtration); Homo sapiens [Huh 2004]
- 340000 Da (gel filtration, wild-type); Homo sapiens [Huh 2007]
- 345000 Da (gel filtration, dynamic light scattering); Homo sapiens [Sommer 2004]
- 360000 Da (gel filtration, mutant containing 4-benzoyl-L-phenylalanine at position 458); Homo sapiens [Grady 2016]
- 40000 Da (? * 40000, SDS-PAGE); Phaseolus vulgaris [Robertson 1996]
- 42000 Da (x * 42000, SDS-PAGE, x * 43400, calculated); Streptococcus pyogenes [Cole 2012]
- 43000 Da (x * 43000, SDS-PAGE); Nicotiana tabacum [Bindschedler 2005]
- 43400 Da (x * 42000, SDS-PAGE, x * 43400, calculated); Streptococcus pyogenes [Cole 2012]
- 44000 Da (2 * 44000, SDS-PAGE); Escherichia coli [Sieberth 1995]
- 44000 Da (gel filtration); Pyrobaculum islandicum [Satomura 2011]
- 45500 Da (electrospray mass spectrometry); Streptococcus pyogenes [Campbell 1997]
- 47000 Da; Haloferax volcanii, Halobacterium salinarum [Kandiba 2016]
- 47000 Da (2 * 47000, SDS-PAGE); Escherichia coli [Schiller 1976]
- 47200 Da; Sphingomonas elodea [Barbas 2013]
- 48200 Da; Sphingomonas sanxanigenens [Wu 2015]
- 48500 Da; Sphingomonas elodea [Barbas 2013]
- 48500 Da (x * 48500, SDS-PAGE and calculated for His-tagged protein); Sphingomonas elodea [Granja 2007]
- 50000 Da (1 * 50000, SDS-PAGE); Pyrobaculum islandicum [Satomura 2011]
- 50000 Da (6 * 50000, SDS-PAGE); Capra hircus [Banerjee 2011]
- 50900 Da (Ugd-FLAG-BCAM2034); Burkholderia cenocepacia J2315 [Loutet 2009]
- 51700 Da (Ugd-FLAG-BCAL2946); Burkholderia cenocepacia J2315 [Loutet 2009]
- 52000 Da (6 * 52000, at pH 5.5-7.8, equilibrium measurement under native and denaturing conditions); Bos taurus [Jaenicke 1986]
- 52000 Da (6 * 52000, gel filtration); Bos taurus [Hempel 1994]
- 52000 Da (gel filtation); Streptococcus pyogenes [Campbell 1997]
- 52000 Da (x * 52000, SDS-PAGE); Saccharum spp. [Turner 2002]
- 52100 Da (Ugd-FLAG-BCAM0855); Burkholderia cenocepacia J2315 [Loutet 2009]
- 52600 Da (x * 52600, recombinant His6-tagged BceC, SDS-PAGE); Burkholderia cepacia [Rocha 2010]
- 53100 Da (x * 53100, deduced from gene sequence); Populus tremula x Populus tremuloides [Johansson 2002]
- 54500 Da (54500, calculated); Pseudomonas aeruginosa [Hung 2007]
- 55000 Da (gel filtration); Glycine max [Hinterberg 2002]
- 550000 Da (dodecameric enzyme, gel filtration at 2 M NaCl); Halobacterium salinarum [Kandiba 2016]
- 550000 Da (gel filtration at 2 M NaCl); Haloferax volcanii [Kandiba 2016]
- 56300 Da (x * 56300, calculated, x * 60000, SDS-PAGE); Phoma herbarum [Zhou 2011]
- 57000 Da (6 * 57000, SDS-PAGE); Homo sapiens [Huh 2004]
- 57000 Da (gel filtration, minor part of wild-type); Homo sapiens [Huh 2007]
- 57000 Da (x * 57000, recombinant enzyme, SDS-PAGE); Homo sapiens [Hyde 2013]
- 57400 Da (57400, calculated); Pseudomonas aeruginosa [Hung 2007]
- 60000 Da (x * 56300, calculated, x * 60000, SDS-PAGE); Phoma herbarum [Zhou 2011]
- 70000 Da (4 * 70000, gel filtration after treatment with SDS); Rattus norvegicus [Sivaswami 1972]
- 72000 Da (gel filtration); Escherichia coli [Sieberth 1995]
- 86000 Da (gel filtration); Escherichia coli [Schiller 1973]
- 99000 Da (dimeric enzyme, gel filtration at 2 M NaCl); Halobacterium salinarum [Kandiba 2016]

pH optimum:
- 10.5; Pyrobaculum islandicum [Satomura 2011]
- 7.3-7.8; Papiliotrema laurentii [Ankel 1966]
- 7.4 (assay at); Homo sapiens [Hyde 2013]
- 8 (recombinant enzyme); Sphingomonas sanxanigenens [Wu 2015]
- 8.4; Saccharum spp., Capra hircus [Turner 2002, Banerjee 2011]
- 8.4-8.8; Lilium longiflorum [Davies 1972]
- 8.6; Phoma herbarum [Zhou 2011]
- 8.6 (two pH optima, pH 8.6 and pH 9.4); Rattus norvegicus [Reen 1993]
- 8.7; Bos taurus, Glycine max, Sphingomonas elodea, Burkholderia cepacia [Strominger 1957, Hinterberg 2002, Granja 2007, Rocha 2011]
- 8.9; Rattus norvegicus [Molz 1971]
- 9; Escherichia coli, Akkermansia muciniphila [Schiller 1973, Wei 2017]
- 9 (recombinant enzyme); Granulibacter bethesdensis [Wei 2015]
- 9.2 (assay at); Haloferax volcanii, Halobacterium salinarum [Kandiba 2016]
- 9.4; Rattus norvegicus [Sivaswami 1972]
- 9.4 (two pH optima, pH 8.6 and pH 9.4); Rattus norvegicus [Reen 1993]
- 9.5 (assay at); Escherichia coli [Mainprize 2013]

pH range:
- 4-11 (half-maximal activity at about pH 7.0 and pH 9.5, maximal activity at pH 8.0); Sphingomonas sanxanigenens [Wu 2015]
- 5.5-11 (no enzymic activity beyond); Phoma herbarum [Zhou 2011]
- 6.3-8.6 (at pH 6.3 and 8.6 about 50% of activity maximum); Papiliotrema laurentii [Ankel 1966]
- 7 (37% of maximum activity); Burkholderia cepacia [Rocha 2011]
- 7 (46% of maximum acitivity); Sphingomonas elodea [Granja 2007]
- 7-9.5; Glycine max [Stewart 1999]
- 7.5-9.4 (at pH 7.5 and 9.4 about 50% of activity maximum); Escherichia coli [Schiller 1973]
- 7.8-9.4 (at pH 7.8 and 9.4 about 50% of activity maximum); Bos taurus [Strominger 1957]
- 8.8 (80-83% of maximum activity); Capra hircus [Banerjee 2011]
- 9.5-11 (pH 9.5: about 40% of maximal activity, pH 11.0: about 10% of maximal activity); Pyrobaculum islandicum [Satomura 2011]

Temperature optimum:
- 25-45 °C; Capra hircus [Banerjee 2011]
- 30 °C; Glycine max, Burkholderia cepacia [Hinterberg 2002, Rocha 2011]
- 30 °C (assay at); Escherichia coli [Schiller 1973]
- 35 °C; Phoma herbarum [Zhou 2011]
- 35 °C (recombinant enzyme); Sphingomonas sanxanigenens [Wu 2015]
- 37 °C; Sphingomonas elodea, Akkermansia muciniphila [Granja 2007, Wei 2017]
- 37 °C (assay at); Escherichia coli, Homo sapiens [Mainprize 2013, Hyde 2013]
- 37 °C (recombinant enzyme); Granulibacter bethesdensis [Wei 2015]
- 70 °C; Pyrobaculum islandicum [Satomura 2011]

Temperature range:
- 15-50 °C (purified recombinant His-tagged enzyme, activity range, profile overview); Sphingomonas sanxanigenens [Wu 2015]
- 25 °C (significant decrease in activity below); Burkholderia cepacia [Rocha 2011]
- 30 °C (90% of maximum activity); Sphingomonas elodea [Granja 2007]
- 40 °C (70% of maximum activity); Burkholderia cepacia [Rocha 2011]
- 50 °C (no enzymic activity above); Phoma herbarum [Zhou 2011]

pI:
- 8.1 (calculated from sequence); Phyllostachys edulis [Yang 2020]

pH stability:
- 5-10 (80°C, 10 min, enzyme retains full activity); Pyrobaculum islandicum [Satomura 2011]
- 5.4-6.5 (enzyme retains 93-97% of initial activity); Capra hircus [Banerjee 2011]

Thermal stability:
- thermal stabilities of wild-type and mutant enzymes, overview; Homo sapiens [Hyde 2013]
- 15-50 °C (the purified recombinant His-tagged enzyme is stable from 15°C to 30°C retaining more than 60% of its residual activity, while it retains only 28% activity at 50°C); Sphingomonas sanxanigenens [Wu 2015]
- 30 °C (after incubation for 1.6 h loss of 40% activity); Streptococcus pyogenes [Campbell 1997]
- 40 °C (rapid and irreversible inactivation above); Glycine max [Hinterberg 2002]
- 50 °C (without substrate, complete inactivation); Lilium longiflorum [Davies 1972]
- 80 °C (10 min, stable); Pyrobaculum islandicum [Satomura 2011]
- 90 °C (half-life: 10 min); Pyrobaculum islandicum [Satomura 2011]

Stability:
- 2-mercaptoethanol stabilizes; Escherichia coli [Schiller 1973]
- fairly stable with 2 mM dithiothreitol; Streptococcus pyogenes [Campbell 1997]
- NAD+ protects against heat inactivation; Lilium longiflorum [Davies 1972]
- stable during repeated freezing and thawing cycles with 10% glycerol; Streptococcus pyogenes [Campbell 1997]
- the half-life of UGDH catalytic activity in vitro is reduced by mutations at the dimer interface; Homo sapiens [Hyde 2013]
- UDPglucose protects against heat inactivation; Lilium longiflorum [Davies 1972]
- UDPglucose stabilizes; Escherichia coli [Schiller 1973]
- wild-type UGDH is relatively stable to proteolysis in the apoenzyme form but is further stabilized by addition of NADH cofactor, UDP-glucose substrate, or a combination of the two to form a ternary enzyme complex; Homo sapiens [Grady 2016]

Storage:
- -10°C, little loss of activity after several weeks; Bos taurus [Strominger 1957]
- -12°C, 2 weeks; Lilium longiflorum [Davies 1972]
- -4°C, frozen in presence of UDPglucose, stable for 2 months; Escherichia coli [Schiller 1973]
- -70°C, 5 mM UDPglucose, 1 mM dithiothreitol; Bos taurus [Druzhinina 1975]
- 0°C, 24 h; Lilium longiflorum [Davies 1972]
- 5°C, 50 mM Tris-HCl, pH 8.7, 2 mM dithiothreitol, after 24 h 90% activity left; Streptococcus pyogenes [Campbell 1997]

Crystal structure:
- 2.3 A resolution crystal structure of the deletion construct DELTA132 reveals an open conformation that relaxes steric constraints and facilitates repacking of the protein core. The open conformation stabilizes the deletion construct as a hexamer with point group symmetry 32, similar to that of the active complex. In contrast, the UDP-alpha-D-xylose-inhibited enzyme forms a lower-symmetry, horseshoe-shaped hexameric complex. The DELTA132 and the UDP-alpha-D-xylose-inhibited structures have similar hexamer-building interfaces; Homo sapiens [Sennett 2011]
- alternate crystal structure of human enzyme in complex with UDP-glucose at 2.8 A resolution. The substrate-bound protein complex consists of the open homohexamer. In all subunits of the open structure, residue Thr131 has translocated into the active site occupying the volume vacated by the absent active water and partially disordered NAD+ molecule. This conformation suggests a mechanism by which the enzyme may exchange NADH for NAD+ and repolarize the catalytic water molecule bound to Asp280 while protecting the reaction intermediates; Homo sapiens [Rajakannan 2011]
- crystallized from a solution of 0.2 M ammonium sulfate, 0.1 M Na cacodylate, pH 6.5, and 21% PEG 8000. Diffraction data are collected to a resolution of 2.8 A. The crystals belong to the orthorhombic space group P2(1)2(1)2(1) with unit-cell parameters a = 173.25, b = 191.16, c = 225.94 A and alpha = beta = gamma = 90.0°; Homo sapiens [Huh 2006]
- in mutant E161Q, the hydrolysis step becomes completely rate-limiting so that a thioester enzyme intermediate accumulates at steady state. Crystallization of mutant E161Q in the presence of 5 mM UDP-glucose and 2 mM NAD results in trapping a thiohemiacetal enzyme intermediate. Residue Cys276 is covalently modified in the structure, establishing its role as catalytic nucleophile of the reaction; Homo sapiens [Egger 2012]
- mutant A104L, structure reveals a reduced cavity C-1 volume. The allosteric switch still adopts the E and E* states, albeit with a more rigid protein core; Homo sapiens [Beattie 2018]
- mutant A136M at 2.05 A resolution, the A136M substitution has stabilized the active conformation of the T131-loop/alpha6 allosteric switch; Homo sapiens [Beattie 2017]
- mutant K94E, to 2.08 A resolution. Cofactor binding triggers the formation of the 32 symmetry hexamer, but substrate UDP-alpha-D-glucose is needed for the stability of the complex. Loop88-110 is the cofactor-responsive allosteric switch that drives hexamer formation, loop88-110 directly links cofactor binding to the stability of the hexamer-building interface. In the interface, loop88-110 packs against the Thr131-loop/alpha6 helix, the allosteric switch that responds to the feedback inhibitor UDP-alpha-D-xylose; Homo sapiens [Sennett 2012]
- purified recombinant His6-tagged BceC, 0.001 ml of protein solution containing 5 mg/ml protein in 25 mM Tris-HCl, pH 8.3, 50 mM NaCl, 2.5 mM DTT, 0.25 mM UDP-GlcA, and 0.5 mM NAD+, is mixed with 0.001 ml of precipitant solution containing 200 mM ammonium sulfate, 100 mM sodium acetate, pH 4.5, 11% w/v PEG 4000, and 50 mM NaF, method optimiization, X-ray diffraction structure determination and analysis at 2.09 A resolution, molecular replacement; Burkholderia cepacia [Rocha 2010]
- sitting-drop vapour-diffusion method, diffraction quality crystals (maximum dimensions of 0.1 * 0.1 * 0.1 mm) are obtained within one week at 273°C using reservoir solution composed of 4.0 M NaCl, 100 mM HEPES pH 7.5. The crystals belong to the monoclinic space group C2, with unit-cell parameters a = 117.7, b = 76.7, c = 75.6 A, beta = 125.8°. Crystal structure is at a resolution of 2.0 A. The overall fold is comprised of an N-terminal NAD+ dinucleotide binding domain and a C-terminal UDP-sugar binding domain connected by a long alpha-helix; Pyrobaculum islandicum [Sakuraba 2012]
- structure in the presence of NAD+ and UDP-glucose bound in the active site; Campylobacter jejuni subsp. jejuni [Riegert 2021]
- structures of unliganded and UDP-xylose bound UGDH. The A109P substitution that differs human and Caenorhabditis elgans enzymes is accommodated by an Asn-to-Ser substitution at position 290. The allosteric transition is conserved in UGDH, and UDP-Xyl binding induces formation of the Eomega hexamer. The enzyme also exhibits hysteresis in progress curves and negative cooperativity with respect to NAD+ binding; Caenorhabditis elegans [Beattie 2019]
- the structure of UGDH in the crystal form reveals a hexameric arrangement, composed a trimer of dimers of six subunits; Homo sapiens [Lee 2009]
- to 1.75 A resolution; Burkholderia cepacia [Rocha 2011]

Cloning:
- expressed in Escherichia coli; Pyrobaculum islandicum [Satomura 2011]
- expression in Agrobacterium tumefaciens; Arabidopsis thaliana [Siddique 2009]
- expression in Escherichia coli; Sphingomonas elodea, Pseudomonas aeruginosa, Homo sapiens, Campylobacter jejuni subsp. jejuni, Akkermansia muciniphila [Granja 2007, Hung 2007, Egger 2012, Grady 2016, Riegert 2021, Wei 2017]
- expression in Pichia pastoris; Phoma herbarum [Zhou 2011]
- expression in Schizosaccharomyces pombe; Homo sapiens [Weyler 2016]
- expression of isoforms Ugd2, Ugd3, Ugd4 in Escherichia coli; Arabidopsis thaliana [Klinghammer 2007]
- expression of mutant enzyme wild-type enzymes in Escherichia coli; Homo sapiens [Huh 2005a]
- gene aglM, recombinant expression of CBD-tagged and C-terminally poly-His-tagged enzyme; Haloferax volcanii [Kandiba 2016]
- gene bceC, DNA and amino acid sequence determination and analysis, expression in Escherichia coli; Burkholderia cepacia [Rocha 2010]
- gene udg1, recombinant expression of CBD-tagged and C-terminally poly-His-tagged enzyme; Halobacterium salinarum [Kandiba 2016]
- gene Ugd(BCAL2946) cloned into the pGEM-T Easy vector, sequenced, and ligated into pET29a vector to transform Escherichia coli Top10 cells. Ugd(BCAL2946) expressed in Escherichia coli HMS 174(DE3); Burkholderia cenocepacia J2315 [Loutet 2009]
- gene Ugd(BCAM0855) cloned into the pGEM-T Easy vector, sequenced, and ligated into pET29a vector to transform Escherichia coli Top10 cells. Ugd(BCAM0855) expressed in Escherichia coli HMS 174(DE3); Burkholderia cenocepacia J2315 [Loutet 2009]
- gene Ugd(BCAM2034) cloned into the pGEM-T Easy vector, sequenced, and ligated into pET29a vector to transform Escherichia coli Top10 cells. Ugd(BCAM2034) expressed in Escherichia coli BL21 (DE3); Burkholderia cenocepacia J2315 [Loutet 2009]
- gene ugd, located near the colanic acid/group 1 CPS locus, recombinant overexpression of His6-tagged enzyme in Escherichia coli strain CWG876; Escherichia coli [Mainprize 2013]
- gene ugd, located near the colanic acid/group 1 CPS locus, recombinant overexpression of His6-tagged full-length enzyme and truncated enzyme comprising residues 447-704 in Escherichia coli strain CWG876; Escherichia coli [Mainprize 2013]
- gene ugdG, DNA and amino acid sequence determination and analysis, sequence comparisons, phylogenetic tree, recombinant expression of His6-tagged enzyme in Escherichia coli strain BL21(DE3), subcloning in Escherichia coli strain DH6alpha; Sphingomonas sanxanigenens [Wu 2015]
- gene UgdG, overexpression of His6-tagged enzyme in Escherichia coli; Sphingomonas elodea [Barbas 2013]
- genes szHasA (hyaluronan synthase gene) and szHasB (UDP-glucose-6-dehydrogenase gene) introduced into Lactococcus lactis strain NZ9000 under the control of nisA promoter and lacA promoter respectively, resulting in a dual-plasmid controlled expression system; Streptococcus equi subsp. zooepidemicus [Sheng 2009]
- hUGDH gene is cloned from a LNCaP cDNA library, from LNCaP C33 and C81 cells, expression of His6-tagged UGDH in Escherichia coli, expression of UGDH mutant D280N in HEK.293 cells; Homo sapiens [Wei 2009]
- overexpression as glutathione-S-transferase fusion protein in Escherichia coli; Escherichia coli [Sieberth 1995]
- overexpression in Escherichia coli JM109; Streptococcus pyogenes [Campbell 1997]
- overexpression of the enzyme from Xenopus laevis in human smooth muscle cells increases the accumulation of hyaluronan; Xenopus laevis [Vigetti 2006]
- recombinant enzyme overexpression; Granulibacter bethesdensis [Wei 2015]
- recombinant expression of N-terminally His6-tagged wild-type and mutant enzymes in Escherichia coli strain Rosetta2(DE3)pLysS, recombinant expression in HEK293 cells; Homo sapiens [Hyde 2013]
- recombinant UGDH expressed in Escherichia coli; Homo sapiens [Huang 2009]
- the enzyme UGDH is encoded by two paralogous genes, DNA and amino acid sequence determination and analysis, phylogenetic analysis and tree, cloning in a plasmid with the CaMV 35S promoter, the GUS gene, and the nopaline synthase terminator, recombinant overexpression of UDP-glucose dehydrogenase from Larix gmelinii in Arabidopsis thaliana enhancing the content of soluble sugars and hemicelluloses and growth and cold tolerance in the transgenic plants, transfection via Agrobacterium tumefaciens strain LBA4404, realtime and reverse transcriptase PCR expression analysis. The transgenic plants show distinct phenotypes at different developmental stages, as compared to the wild-type, overview; Larix gmelinii [Li 2017]

References:
[Jaenicke 1986] Jaenicke, R.; Rudolph, R.; Biochemistry 25, 7283-7287 (1986) Dissociation and in vitro reconstitution of bovine liver uridine diphosphoglucose dehydrogenase. The paired subunit nature of the enzyme
[Druzhinina 1975] Druzhinina, T.N.; Kusov, Y.Y.; Shibaev, V.N.; Kochetkov, N.K.; Biely, P.; Biochim. Biophys. Acta 381, 301-307 (1975) Uridine diphosphate 2-deoxyglucose. Chemical synthesis, enzymic oxidation and epimerization
[Schiller 1976] Schiller, J.G.; Lamy, F.; Frazier, R.; Feingold, D.S. UDP-glucose dehydrogenase from Escherichia coli. Purification and subunit structure (1976), Biochim. Biophys. Acta, 453, 418-425.
[Schiller 1973] Schiller, J.G.; Bowser, A.M.; Feingold, D.S. Partial purification and properties of UDPG dehydrogenase from Escherichia coli (1973), Biochim. Biophys. Acta, 293, 1-10.
[Davies 1972] Davies, M.D.; Dickinson, D.B. Properties of uridine diphosphoglucose dehydrogenase from pollen of Lilium longiflorum (1972), Arch. Biochem. Biophys., 152, 53-61.
[Sivaswami 1972] Sivaswami, A.; Kelkar, S.M.; Nadkarni, G.B. Uridine diphosphoglucose dehydrogenase from rat liver: purification and effect of pH on regulatory properties (1972), Biochim. Biophys. Acta, 276, 43-52.
[Molz 1971] Molz, R.J.; Danishefsky, I. Uridine diphosphate glucose dehydrogenase of rat tissue (1971), Biochim. Biophys. Acta, 250, 6-13.
[Ankel 1966] Ankel, H.; Ankel, E.; Feingold, D.S. Biosynthesis of uridine diphosphate D-xylose. 3. Uridine diphosphate D-glucose dehydrogenase of Cryptococcus laurentii (1966), Biochemistry, 5, 1864-1869.
[Strominger 1957] Strominger, J.L.; Maxwell, E.S.; Axelrod, J.; Kalckar, H.M. Enzymatic formation of uridine diphosphoglucuronic acid (1957), J. Biol. Chem., 224, 79-90.
[Campbell 1997] Campbell, R.E.; Sala, R.F.; van de Rijn, I.; Tanner, M.E. Properties and kinetic analysis of UDP-glucose dehydrogenase from group A streptococci (1997), J. Biol. Chem., 272, 3416-3422.
[Robertson 1996] Robertson, D.; Smith, C; Bolwell, G.P. Inducible UDP-glucose dehydrogenase from french bean (Phaseolus vulgaris L.) locates to vascular tissue and has alcohol dehydrogenase activity (1996), Biochem. J., 313, 311-317.
[Reen 1993] Reen, R.K.; Jamwal, D.S.; Taneja, S.C.; Koul, J.L.; Dubey, R.K.; Wiebel, F.J.; Singh, J. Impairment of UDP-glucose dehydrogenase and glucuronidation activities in liver and small intestine of rat and guinea pig in vitro by piperine (1993), Biochem. Pharmacol., 46, 229-238.
[Sieberth 1995] Sieberth, V.; Rigg, G.P.; Roberts, I.S.; Jann, K. Expression and characterization of UDPGlc dehydrogenase (Kfid), which is encoded in the type-specific region 2 of the Escherichia coli K5 capsule genes (1995), J. Bacteriol., 177, 4562-4565.
[Hempel 1994] Hempel, J.; Perozich, J.; Romovacek, H.; Hinich, A.; Kuo, I.; Feingold, D.S. UDP-glucose dehydrogenase from bovine liver: primary structure and relationship to other dehydrogenases (1994), Protein Sci., 3, 1074-1080.
[Stewart 1999] Stewart, D.C.; Copeland, L. Kinetic properties of UDP-glucose dehydrogenase from soybean nodules (1999), Plant Sci., 147, 119-125.
[Turner 2002] Turner, W.; Botha, F.C. Purification and kinetic properties of UDP-glucose dehydrogenase from sugarcane (2002), Arch. Biochem. Biophys., 407, 209-216.
[Johansson 2002] Johansson, H.; Sterky, F.; Amini, B.; Lundeberg, J.; Kleczkowski, L.A. Molecular cloning and characterization of a cDNA encoding poplar UDP-glucose dehydrogenase, a key gene of hemicellulose/pectin formation (2002), Biochim. Biophys. Acta, 1576, 53-58.
[Sommer 2004] Sommer, B.J.; Barycki, J.J.; Simpson, M.A. Characterization of human UDP-glucose dehydrogenase. CYS-276 is required for the second of two successive oxidations (2004), J. Biol. Chem., 279, 23590-23596.
[Huh 2004] Huh, J.W.; Yoon, H.Y.; Lee, H.J.; Choi, W.B.; Yang, S.J.; Cho, S.W. Importance of Gly-13 for the coenzyme binding of human UDP-glucose dehydrogenase (2004), J. Biol. Chem., 279, 37491-37498.
[Hinterberg 2002] Hinterberg, B.; Klos, C.; Tenhaken, R. Recombinant UDP-glucose dehydrogenase from soybean (2002), Plant Physiol. Biochem., 40, 1011-1017.
[Bindschedler 2005] Bindschedler, L.V.; Wheatley, E.; Gay, E.; Cole, J.; Cottage, A.; Bolwell, G.P. Characterisation and expression of the pathway from UDP-glucose to UDP-xylose in differentiating tobacco tissue (2005), Plant Mol. Biol., 57, 285-301.
[Huh 2005a] Huh, J.W.; Lee, H.J.; Choi, M.M.; Yang, S.J.; Yoon, S.Y.; Kim, D.W.; Kim, S.Y.; Choi, S.Y.; Cho, S.W. Identification of a UDP-glucose-binding site of human UDP-glucose dehydrogenase by photoaffinity labeling and cassette mutagenesis (2005), Bioconjug. Chem., 16, 710-716.
[Vigetti 2006] Vigetti, D.; Ori, M.; Viola, M.; Genasetti, A.; Karousou, E.; Rizzi, M.; Pallotti, F.; Nardi, I.; Hascall, V.C.; De Luca, G.; Passi, A. Molecular cloning and characterization of UDP-glucose dehydrogenase from the amphibian Xenopus laevis and its involvement in hyaluronan synthesis (2006), J. Biol. Chem., 281, 8254-8263.
[Huh 2006] Huh, J.W.; Robinson, R.C.; Lee, H.S.; Lee, J.I.; Heo, Y.S.; Kim, H.T.; Lee, H.J.; Cho, S.W.; Choe, H. Expression, purification, crystallization, and preliminary X-ray analysis of the human UDP-glucose dehydrogenase (2006), Protein Pept. Lett., 13, 859-862.
[Granja 2007] Granja, A.T.; Popescu, A.; Marques, A.R.; Sa-Correia, I.; Fialho, A.M. Biochemical characterization and phylogenetic analysis of UDP-glucose dehydrogenase from the gellan gum producer Sphingomonas elodea ATCC 31461 (2007), Appl. Microbiol. Biotechnol., 76, 1319-1327.
[Huh 2007] Huh, J.W.; Yang, S.J.; Hwang, E.Y.; Choi, M.M.; Lee, H.J.; Kim, E.A.; Choi, S.Y.; Choi, J.; Hong, H.N.; Cho, S.W. Alteration of the quaternary structure of human UDP-glucose dehydrogenase by a double mutation (2007), J. Biochem. Mol. Biol., 40, 690-696.
[Hung 2007] Hung, R.J.; Chien, H.S.; Lin, R.Z.; Lin, C.T.; Vatsyayan, J.; Peng, H.L.; Chang, H.Y. Comparative analysis of two UDP-glucose dehydrogenases in Pseudomonas aeruginosa PAO1 (2007), J. Biol. Chem., 282, 17738-17748.
[Klinghammer 2007] Klinghammer, M.; Tenhaken, R. Genome-wide analysis of the UDP-glucose dehydrogenase gene family in Arabidopsis, a key enzyme for matrix polysaccharides in cell walls (2007), J. Exp. Bot., 58, 3609-3621.
[Lee 2009] Lee, H.S.; Son, Y.J.; Chong, S.H.; Bae, J.Y.; Leem, C.H.; Jang, Y.J.; Choe, H. Computational analysis of the quaternary structural changes induced by point mutations in human UDP-glucose dehydrogenase (2009), Arch. Biochem. Biophys., 486, 35-43.
[Huang 2009] Huang, D.; Casale, G.P.; Tian, J.; Lele, S.M.; Pisarev, V.M.; Simpson, M.A.; Hemstreet, G.P. UDP-glucose dehydrogenase as a novel field-specific candidate biomarker of prostate cancer (2009), Int. J. Cancer, 126, 315-327.
[Sheng 2009] Sheng, J.Z.; Ling, P.X.; Zhu, X.Q.; Guo, X.P.; Zhang, T.M.; He, Y.L.; Wang, F.S. Use of induction promoters to regulate hyaluronan synthase and UDP-glucose-6-dehydrogenase of Streptococcus zooepidemicus expression in Lactococcus lactis: a case study of the regulation mechanism of hyaluronic acid polymer (2009), J. Appl. Microbiol., 107, 136-144.
[Loutet 2009] Loutet, S.A.; Bartholdson, S.J.; Govan, J.R.; Campopiano, D.J.; Valvano, M.A. Contributions of two UDP-glucose dehydrogenases to viability and polymyxin B resistance of Burkholderia cenocepacia (2009), Microbiology, 155, 2029-2039.
[Siddique 2009] Siddique, S.; Endres, S.; Atkins, J.M.; Szakasits, D.; Wieczorek, K.; Hofmann, J.; Blaukopf, C.; Urwin, P.E.; Tenhaken, R.; Grundler, F.M.; Kreil, D.P.; Bohlmann, H. Myo-inositol oxygenase genes are involved in the development of syncytia induced by Heterodera schachtii in Arabidopsis roots (2009), New Phytol., 184, 457-472.
[Rocha 2010] Rocha, J.; Popescu, A.O.; Sa-Correia, I.; Fialho, A.M.; Frazao, C. Cloning, expression, purification, crystallization and preliminary crystallographic studies of BceC, a UDP-glucose dehydrogenase from Burkholderia cepacia IST408 (2010), Acta Crystallogr. Sect. F, 66, 269-271.
[Wei 2009] Wei, Q.; Galbenus, R.; Raza, A.; Cerny, R.L.; Simpson, M.A.; Cancer Res. 69, 2332-2339 (2009) Androgen-stimulated UDP-glucose dehydrogenase expression limits prostate androgen availability without impacting hyaluronan levels
[Sakuraba 2012] Sakuraba, H.; Kawai, T.; Yoneda, K.; Ohshima, T. Structure of a UDP-glucose dehydrogenase from the hyperthermophilic archaeon Pyrobaculum islandicum (2012), Acta Crystallogr. Sect. F, 68, 1003-1007.
[Satomura 2011] Satomura, T.; Kusumi, K.; Ohshima, T.; Sakuraba, H. Identification and characterization of UDP-glucose dehydrogenase from the hyperthermophilic archaon, Pyrobaculum islandicum (2011), Biosci. Biotechnol. Biochem., 75, 2049-2051.
[Sennett 2011] Sennett, N.C.; Kadirvelraj, R.; Wood, Z.A. Conformational flexibility in the allosteric regulation of human UDP-alpha-D-glucose 6-dehydrogenase (2011), Biochemistry, 50, 9651-9663.
[Sennett 2012] Sennett, N.C.; Kadirvelraj, R.; Wood, Z.A. Cofactor binding triggers a molecular switch to allosterically activate human UDP-alpha-D-glucose 6-dehydrogenase (2012), Biochemistry, 51, 9364-9374.
[Rocha 2011] Rocha, J.; Popescu, A.O.; Borges, P.; Mil-Homens, D.; Moreira, L.M.; Sa-Correia, I.; Fialho, A.M.; Frazao, C. Structure of Burkholderia cepacia UDP-glucose dehydrogenase (UGD) BceC and role of Tyr10 in final hydrolysis of UGD thioester intermediate (2011), J. Bacteriol., 193, 3978-3987.
[Cole 2012] Cole, J.N.; Aziz, R.K.; Kuipers, K.; Timmer, A.M.; Nizet, V.; van Sorge, N.M. A conserved UDP-glucose dehydrogenase encoded outside the hasABC operon contributes to capsule biogenesis in group A Streptococcus (2012), J. Bacteriol., 194, 6154-6161.
[Egger 2012] Egger, S.; Chaikuad, A.; Klimacek, M.; Kavanagh, K.L.; Oppermann, U.; Nidetzky, B. Structural and kinetic evidence that catalytic reaction of human UDP-glucose 6-dehydrogenase involves covalent thiohemiacetal and thioester enzyme intermediates (2012), J. Biol. Chem., 287, 2119-2129.
[Banerjee 2011] Banerjee, N.; Bhattacharyya, D. UDP-glucose dehydrogenase from Capra hircus liver: Purification, partial characterization and evaluation as a coupling enzyme in UDP-galactose 4-epimerase assay (2011), J. Mol. Catal. B, 68, 37-43.
[Rajakannan 2011] Rajakannan, V.; Lee, H.S.; Chong, S.H.; Ryu, H.B.; Bae, J.Y.; Whang, E.Y.; Huh, J.W.; Cho, S.W.; Kang, L.W.; Choe, H.; Robinson, R.C. Structural basis of cooperativity in human UDP-glucose dehydrogenase (2011), PLoS ONE, 6, e25226.
[Zhou 2011] Zhou, T.; Song, Y.; Feng, M.; Tan, R. Cloning, expression and biochemical characterization of UDP-glucose 6-dehydrogenase, a key enzyme in the biosynthesis of an anti-tumor polysaccharide from the marine fungus Phoma herbarum YS4108 (2011), Process Biochem., 46, 2263-2268.
[Wu 2015] Wu, M.; Huang, H.; Li, G.; Zhou, J.; Ma, T. Biochemical characterization and functional analysis of Udp-glucose dehydrogenase, in the synthesis of biopolymer Ss from Sphingomonas sanxanigenens NX02 (2015), Appl. Biochem. Microbiol., 51, 27-33.
[Barbas 2013] Barbas, A.; Popescu, A.; Frazao, C.; Arraiano, C.; Fialho, A. Rossmann-fold motifs can confer multiple functions to metabolic enzymes: RNA binding and ribonuclease activity of a UDP-glucose dehydrogenase (2013), Biochem. Biophys. Res. Commun., 430, 218-224.
[Li 2017] Li, N.; Chen, L.; Li, X.; Li, Q.; Zhang, W.; Takechi, K.; Takano, H.; Lin, X. Overexpression of UDP-glucose dehydrogenase from Larix gmelinii enhances growth and cold tolerance in transgenic Arabidopsis thaliana (2017), Biol. Plant., 61, 95-105.
[Mainprize 2013] Mainprize, I.L.; Bean, J.D.; Bouwman, C.; Kimber, M.S.; Whitfield, C.; J. Biol. Chem. 288, 23064-23074 (2013) The UDP-glucose dehydrogenase of Escherichia coli K-12 displays substrate inhibition by NAD that is relieved by nucleotide triphosphates
[Hyde 2013] Hyde, A.S.; Thelen, A.M.; Barycki, J.J.; Simpson, M.A. UDP-glucose dehydrogenase activity and optimal downstream cellular function require dynamic reorganization at the dimer-dimer subunit interfaces (2013), J. Biol. Chem., 288, 35049-35057.
[Kandiba 2016] Kandiba, L.; Eichler, J. AglM and VNG1048G, two haloarchaeal UDP-glucose dehydrogenases, show different salt-related behaviors (2016), Life, 6, pii: E31.
[Wei 2015] Wei, S.; Kulinich, A.; Duan, X.C.; Liu, L.; Voglmeir, J. Discovery and biochemical characterization of UDP-glucose dehydrogenase from Granulibacter bethesdensis (2015), Protein Pept. Lett., 22, 628-634.
[Beattie 2019] Beattie, N.R.; Keul, N.D.; Hicks Sirmans, T.N.; McDonald, W.E.; Talmadge, T.M.; Taujale, R.; Kannan, N.; Wood, Z.A. Conservation of atypical allostery in C. elegans UDP-glucose dehydrogenase (2019), ACS omega, 4, 16318-16329 .
[Grady 2016] Grady, G.; Thelen, A.; Albers, J.; Ju, T.; Guo, J.; Barycki, J.J.; Simpson, M.A. Inhibiting hexamer disassembly of human UDP-glucose dehydrogenase by photoactivated amino acid cross-linking (2016), Biochemistry, 55, 3157-3164 .
[Beattie 2017] Beattie, N.; Keul, N.; Sidlo, A.; Wood, Z. Allostery and hysteresis are coupled in human UDP-glucose dehydrogenase (2017), Biochemistry, 56, 202-211 .
[Beattie 2018] Beattie, N.R.; Pioso, B.J.; Sidlo, A.M.; Keul, N.D.; Wood, Z.A. Hysteresis and allostery in human UDP-glucose dehydrogenase require a flexible protein core (2018), Biochemistry, 57, 6848-6859 .
[Riegert 2021] Riegert, A.; Raushel, F. Functional and structural characterization of the UDP-glucose dehydrogenase involved in capsular polysaccharide biosynthesis from Campylobacter jejuni (2021), Biochemistry, 60, 725-734 .
[Weyler 2016] Weyler, C.; Bureik, M.; Heinzle, E. Selective oxidation of UDP-glucose to UDP-glucuronic acid using permeabilized Schizosaccharomyces pombe expressing human UDP-glucose 6-dehydrogenase (2016), Biotechnol. Lett., 38, 477-481 .
[Wei 2017] Wei, S.; Zhang, X.Y.; Sun, Y.; Conway, L.P.; Liu, L. Discovery and biochemical characterization of UDP-Glucose dehydrogenase from Akkermansia muciniphila (2017), Protein Pept. Lett., 24, 735-741 .
[Yang 2020] Yang, Y.; Kang, L.; Wu, R.; Chen, Y.; Lu, C. Genome-wide identification and characterization of UDP-glucose dehydrogenase family genes in moso bamboo and functional analysis of PeUGDH4 in hemicellulose synthesis (2020), Sci. Rep., 10, 10124 .